microRNA: miR-205/miR-206
Species: Homo sapiens
Database: miRTarBase
Content: experimentally tested microRNA to target interactions; genes are those of the organism named

Repressed targets with strong evidence (1):
- DDX5 (DEAD-box helicase 5): Luciferase reporter assay, Western blotting, qRT-PCR (site AUGAAGG//ACAUUCC); PMID 36845016
